CTP biosynthesis via de novo pathway in Rickettsia canadensis (strain McKiel)

Class: Pyrimidine metabolism

Sub-pathway: UDP from UMP (UMPK route)
Step 1 of 1: Uridylate kinase, gene pyrH (A1E_00795), UniProt A8EXM4, EC 2.7.4.22
  UMP + ATP = UDP + ADP [RHEA:24400]
  Regulation: Inhibited by UTP.
  Location: Cytoplasm
  Function: Catalyzes the reversible phosphorylation of UMP to UDP.
  Evidence for the pathway: by sequence model
